MIR148B (microRNA 148b)
Signalling relations curated in SPIKE. Organism: Homo sapiens.

Downstream: MIR148B inhibits (-) DNMT3B. Western blot [Duursma 2008, PMID 18367714]